Organism: Comamonas testosteroni (Pseudomonas testosteroni)

Member: 2-hydroxymuconate tautomerase, gene aphI, UniProt Q9RHM8, EC 5.3.2.6
  (2Z,4E)-2-hydroxyhexa-2,4-dienedioate = (3E)-2-oxohex-3-enedioate [RHEA:33431]
  Function: Catalyzes the ketonization of 2-hydroxymuconate stereoselectively to yield 2-oxo-3-hexenedioate.

Pathway: salicylate degradation (aromatic compound metabolism) in Comamonas testosteroni (Pseudomonas testosteroni).
